NtrC regulon
Loktanella vestfoldensis SKA53, RegPrecise 3

Biological process: Nitrogen assimilation
Effector: Phosphorylated NtrB, signal histidine kinase
Regulator family: Fis
Regulator locus tag: SKA53_04868
Regulog: NtrC - Rhodobacterales
Regulator type: Transcription factor
Regulation mode: activator (repressor)
Size: 22 genes in 5 operons
Method: comparative genomics reconstruction; positions are relative to the first gene's start codon

Regulated operons:
Operon urtA-urtB-urtB-urtD-urtE
  Site: AGCATAAAAATTGTGCA at -280 (score 4.6)
  urtA (SKA53_09869): Urea ABC transporter, substrate-binding component
  urtB (SKA53_09864): Urea ABC transporter, permease component 1
  urtB (SKA53_09859): Urea ABC transporter, permease component 2
  urtD (SKA53_09854): Urea ABC transporter, ATP-binding component 1
  urtE (SKA53_09849): Urea ABC transporter, ATP-binding component 1
Operon glnB-glnA
  Site: AGCATGTTATTTGTGCA at -146 (score 4)
  glnB (SKA53_05805): Nitrogen regulatory protein P-II
  glnA (SKA53_05810): Glutamine synthetase type I (EC 6.3.1.2)
Operon ureD-ureA-ureB-ureC-TM1040_0383-ureE-ureF-ureG
  Site: TGCCTGAATTTTAGGCA at -115 (score 4.9)
  ureD (SKA53_14866): Urease accessory protein, UreD
  ureA (SKA53_14871): Urease, gamma subunit (EC 3.5.1.5)
  ureB (SKA53_14876): Urease, beta subunit (EC 3.5.1.5)
  ureC (SKA53_14881): Urease, alpha subunit (EC 3.5.1.5)
  TM1040_0383 (SKA53_14886): Conserved hypothetical protein
  ureE (SKA53_14891): Urease accessory protein, UreE
  ureF (SKA53_14896): Urease accessory protein, UreF
  ureG (SKA53_14901): Urease accessory protein, UreG
Operon nifR3-ntrB-ntrC-ntrY-ntrX
  Site: TGACTAATTTTTAGGCA at -109 (score 5)
  nifR3 (SKA53_04878): Predicted oxidoreductase, FAD binding
  ntrB (SKA53_04873): Nitrogen regulation protein NR(II) (EC 2.7.3.-)
  ntrC (SKA53_04868): Nitrogen regulation protein NR(I), Fis family
  ntrY (SKA53_04863): Nitrogen regulation protein NtrY, sensor kinase (EC 2.7.3.-)
  ntrX (SKA53_04858): Nitrogen assimilation transcriptional regulator NtrX, Fis family
Operon glnK-amtB
  Sites: TGCCTATTAATCAGGCA at -173 (score 4.7); TGTACAATAATTGTGCA at -144 (score 4.7)
  glnK (SKA53_13946): Nitrogen regulatory protein P-II
  amtB (SKA53_13951): Ammonium transporter
